Organism: Homo sapiens

Steps (the source gives no order; links and order are inferred where one step's product is used by another):

Reaction 1
Reaction: CD31 (PECAM-1) (PECAM1) -> CD31 (PECAM-1) (PECAM1) {active}
Location: plasma membrane
Catalysed by: SRC
Next: step 2

Reaction 2: Complex assembly
Reaction: SHP-2 (PTPN11) + CD31 (PECAM-1) (PECAM1) {active} [plasma membrane] -> PECAM-1(P)/SHP-2
Where:
  PECAM-1(P)/SHP-2 = complex of CD31 (PECAM-1) (PECAM1) {active}, SHP-2 (PTPN11)
Next: step 3

Reaction 3
Reaction: FAK/p130CAS/SRC/CSK/paxillin/actin -> FAK/p130CAS/SRC/CSK/paxillin/actin {active}
Catalysed by: PECAM-1(P)/SHP-2
Where:
  FAK/p130CAS/SRC/CSK/paxillin/actin = complex of CSK, p130CAS (BCAR1), FAK (PTK2), Paxillin (PXN), SRC, Actin (ACTA1)
  FAK/p130CAS/SRC/CSK/paxillin/actin {active} = complex of CSK, p130CAS (BCAR1), FAK (PTK2), Paxillin (PXN), SRC, Actin (ACTA1)
Next: cell-cell adhesion, cell migration

Participating genes (12): ACTA1, BCAR1, CDH1, CSK, CTNNA1, CTNNB1, PECAM1, PTK2, PTPN11, PXN, SRC, VCL

These steps make up the pathway: cell to cell adhesion signaling
BioCarta (as imported by the Pathway Interaction Database) cell2cellpathway

Outcomes:
- cell-cell adhesion: positive regulators: Cadherin/beta-catenin/alpha-catenin/alpha-catenin/alpha-catenin/vinculin/actin
- cell-cell adhesion: positive regulators: FAK/p130CAS/SRC/CSK/paxillin/actin {active}
- cell migration: positive regulators: FAK/p130CAS/SRC/CSK/paxillin/actin {active}